SLC6A8 (Homo sapiens): relations recorded in HumanCyc
Pathway Commons derived these pairs by rule from the database's reactions. Any PMIDs belong to those reactions, and may not test the pair.

SLC6A8 catalyses a step that follows the step catalysed by ATP1A1 [PMID 2430951, 2477373, 2559024, 2838329, 7945388, 7953292 and 14 more]; ATP1A2 [PMID 2430951, 2477373, 2559024, 2838329, 7945388, 7953292 and 14 more]; ATP1A3 [PMID 2430951, 2477373, 2559024, 2838329, 7945388, 7953292 and 14 more]; ATP1A4 [PMID 2430951, 2477373, 2559024, 2838329, 7945388, 7953292 and 14 more]; ATP1B1 [PMID 2430951, 2477373, 2559024, 2838329, 7945388, 7953292 and 14 more]; ATP1B2 [PMID 2430951, 2477373, 2559024, 2838329, 7945388, 7953292 and 14 more]; ATP1B3 [PMID 2430951, 2477373, 2559024, 2838329, 7945388, 7953292 and 14 more]; FXYD2 [PMID 2430951, 2477373, 2559024, 2838329, 7945388, 7953292 and 10 more]; NKAIN1 [PMID 7953292]; NKAIN2 [PMID 7953292]; NKAIN3 [PMID 7953292]; NKAIN4 [PMID 7953292]; SLC24A2 [PMID 7953292, 9478004, 10484410, 10662833, 11294880, 12379639 and 2 more]; SLC24A3 [PMID 7953292, 9478004, 10484410, 10662833, 11294880, 12379639 and 2 more]; SLC24A4 [PMID 7953292]; SLC24A5 [PMID 7953292]; SLC8A1 [PMID 7953292]; SLC8A2 [PMID 2484986, 7953292, 12406570, 12719981].
SLC6A8 catalyses a step that precedes the step catalysed by ATP1A1 [PMID 2430951, 2477373, 2559024, 2838329, 7945388, 7953292 and 14 more]; ATP1A2 [PMID 2430951, 2477373, 2559024, 2838329, 7945388, 7953292 and 14 more]; ATP1A3 [PMID 2430951, 2477373, 2559024, 2838329, 7945388, 7953292 and 14 more]; ATP1A4 [PMID 2430951, 2477373, 2559024, 2838329, 7945388, 7953292 and 14 more]; ATP1B1 [PMID 2430951, 2477373, 2559024, 2838329, 7945388, 7953292 and 14 more]; ATP1B2 [PMID 2430951, 2477373, 2559024, 2838329, 7945388, 7953292 and 14 more]; ATP1B3 [PMID 2430951, 2477373, 2559024, 2838329, 7945388, 7953292 and 14 more]; CKB [PMID 2324105, 2883200, 2914937, 3034271, 4524644, 7410371 and 9 more]; CKM [PMID 2324105, 2914937, 4524644, 7410371, 7945388, 7953292 and 6 more]; CKMT1A [PMID 2324105, 2914937, 7945388, 7953292, 9722522, 10674997 and 4 more]; CKMT1B [PMID 2324105, 2914937, 7945388, 7953292, 9722522, 10674997 and 4 more]; CKMT2 [PMID 2324105, 2914937, 7945388, 7953292, 9152853, 9722522 and 5 more]; FXYD2 [PMID 2430951, 2477373, 2559024, 2838329, 7945388, 7953292 and 10 more]; NKAIN1 [PMID 7953292]; NKAIN2 [PMID 7953292]; NKAIN3 [PMID 7953292]; NKAIN4 [PMID 7953292]; SLC24A2 [PMID 7953292, 9478004, 10484410, 10662833, 11294880, 12379639 and 2 more]; SLC24A3 [PMID 7953292, 9478004, 10484410, 10662833, 11294880, 12379639 and 2 more]; SLC24A4 [PMID 7953292]; SLC24A5 [PMID 7945388, 7953292, 12889669, 18166528, 23010199, 23364476]; SLC8A1 [PMID 7953292]; SLC8A2 [PMID 2484986, 7953292, 12406570, 12719981].
SLC6A8 controls transport of the chemical creatine zwitterion [PMID 7945388, 7953292, 12889669]; sodium(1+) [PMID 7945388, 7953292, 12889669].